Pathway figure: Role and regulation of host microRNAs in hepatic schistosomiasis
Paper: Role of alarmin cytokines and microRNAs in the host-schistosome interaction. Xing He, et al. F1000Res. 2018;7:F1000 Faculty Rev-1571. PMC6173124, F1
Text mining of the figure suggests these Homo sapiens genes: STAT1, STAT3, SMAD7, VDR, IL33

Caption: ( A) Transforming growth factor-beta 1 (TGF-β1) and interleukin-13 (IL-13) are the primary cytokines responsible for fibrosis induced by schistosome infection by activation of SMAD pathway. In hepatic stellate cells, miR-21, induced by TGF-β1 and IL-13, prompted TGF-β1/SMAD and IL-13/SMAD signaling to induce fibrogenic effects by relieving the inhibitory effect of SMAD7 in the SMAD pathway. MiR-351 was negatively regulated by interferon-gamma (IFN-γ) via activation of the STAT1 pathway and promoted fibrogenesis by targeting vitamin D receptor (VDR), a newly identified negative regulator of the SMAD pathway. Moreover, infection-induced downregulation of miR-203 expression resulted in hepatic fibrosis by relieving the inhibition of IL-33, which elevated the expression of IL-13. ( B) In hepatic macrophages, various T helper 2 (Th2) cytokines, such as IL-4, IL-13, and IL-10, promoted the transcription of miR-146b by activating STAT3/6, and elevated miR-146b inhibited the IFN-γ–induced differentiation of macrophages into M1 cells by targeting STAT1. iNOS, inducible nitric oxide synthase.
